MetaCyc pathway: aloesone biosynthesis II

8 reactions in ModelSEED biochemistry, ordered through shared intermediates.

1. rxn21081 | RXN-10725.c | 5 H+ + 6 Malonyl-CoA => H2O + 6 CoA + 6 CO2 + hexaketide pyrone | EC 2.3.1.-
2. rxn21084 | RXN-10729.c | aloenin => hexaketide pyrone + D-Glucose
3. rxn21087 | RXN-10732.c | 2-acetonyl-7-hydroxy-5-methylchromone + D-Glucose <=> H2O + Aloesin | dG'0 -11.5 +/- 0.5 kcal/mol (eQuilibrator)
4. rxn21088 | RXN-10733.c | 6 H+ + 7 Malonyl-CoA => H2O + 7 CoA + 7 CO2 + heptaketide pyrone | EC 2.3.1.-
5. rxn21085 | RXN-10730.c | heptaketide pyrone => H+ + heptaketide pyrone intermediate
6. rxn21086 | RXN-10731.c | H+ + heptaketide pyrone intermediate => CO2 + 2-acetonyl-7-hydroxy-5-methylchromone
7. rxn41563 | unnamed reaction | D-Glucose + 2-acetonyl-7-hydroxy-5-methylchromone <=> H2O + Aloesin | dG'0 -9.3 +/- 0.5 kcal/mol (eQuilibrator)
8. rxn44814 | unnamed reaction | aloenin => D-Glucose + hexaketide pyrone

Classes: Polyketide Biosynthesis; Secondary Metabolite Biosynthesis